# GRHL3
Organism: Homo sapiens
Identifier: Q8TE85
Protein name: Grainyhead-like protein 3 homolog

Regulation collected from pathway and interaction resources:
1. MAPK14 (Mitogen-activated protein kinase 14) acts on GRHL3 [PhosphoSite, Sparser; PMID 29702134]
2. AR (Androgen receptor) regulates transcription of GRHL3 [HTRIdb; PMID 20610535]
3. IRF6 (Interferon regulatory factor 6) induces transcription of GRHL3 [ExTRI, NTNU.Curated; PMID 22931925]
4. KLF5 (Krueppel-like factor 5) induces transcription of GRHL3 [ExTRI, NTNU.Curated; PMID 21803035]
5. Phosphorylation at Thr454 by MAPK14 [PhosphoSite, Sparser; PMID 29702134]
6. Binding partners, no direction known: GRHL1 [HPRD, Lit-BM-17; PMID 12549979]; GRHL2 [HPRD, Lit-BM-17; PMID 12549979]; GRHL3 [HPRD, Lit-BM-17; PMID 12549979]

Intercellular roles and location: intracellular